Pathway figure: Genetic Susceptibility to Lupus: New Insights from fine mapping and genome-wide association studies
Paper: Genetic Susceptibility to Lupus: New Insights from fine mapping and genome-wide association studies. Isaac T.W. Harley, et al. Nat Rev Genet. ;10(5):285-290. PMC2737697, F2
Text mining of the figure suggests these Homo sapiens genes: CRP, TNFAIP3, IRF5, IRF7, C3, STAT4, BCR, TNFRSF4, TNFSF4, PTPN22, CD4, CD274

Caption: Note that these are proposed models and it is possible, even likely, that the mechanism(s) by which these genes confer risk for SLE involve not only the pathways presented, but also other pathways.a | Phagocytosis. A presumed environmental trigger (for example, UV irradidation, viral infection or dysregulated apoptosis) leads to activation of antigen presenting cells which phagocytose self-antigen coated by opsonins (e.g. C3b), which are bound by their respective receptors (e.g. ITGAM). This leads to subsequent APC activation and presentation of self-antigen to host lymphocytes. This pathway potentially plays a role in disease initiation and perpetuation. In terms of initiation, a tendency towards antigen-presenting cell hyperactivation is a path toward loss of self-tolerance. In terms of perpetuation, when immune complexes are not cleared, this leads to the production of autoantibodies. [C1q: Complement component 1, subcomponent q; C2: Complement component 2; C3: Complement component 3; C3a: C3 cleavage product a; C3b: C3 cleavage product b; C4: Complement component 4; CRP: C-reactive protein; ITGAM: Intergrin αM; FcγR: Fc fragment of IgG receptor; HLA-DR: major histocompatibility complex, class II, DR]b | Type I interferon production: Recent data () suggest that TREX1 digests cytosolic DNA and prevents activation of a cell-intrinsic type I interferon (notably, interferon-α) response pathway (see ). Similarly, activation of Toll-like receptors (TLRs – notably TLR7, TLR8, and TLR9) on ligand recognition (CpG DNA or ssRNA) leads to production of type I interferon by immune cells, notably plasmacytoid dendritic cells and the interferon responsive gene expression signature observed in lupus serum. [CpG DNA: DNA containing CpG dinucleotides; ssRNA: single-stranded RNA; TLR: toll-like receptor; IRAK1: Interleukin-1 receptor associated kinase-1; TNFAIP: Tumor necrosis factor-α induced protein 3 (aka A20); IRF5: interferon regulatory factor 5; IRF7: interferon regulatory factor 7; TREX1: three prime repair exonuclease 1; STAT4: signal transducer and activator of transcription 4; STAT1: signal transducer and activator of transcription 1]c | Immune Signal Transduction: Various stages in the life-cycle of lymphocytes are important for the development of the autoreactive B-cell clones, which produce the pathological autoantibodies observed in SLE. Here we focus on activation events. Self-antigen recognition by B-cells starts at the B-cell receptor (membrane IgM), where the balance of positive (B-cell receptor cross-linking) and negative signals (FCGR2B ligation) are transduced via intracellular kinases, such as BLK and BANK1, leading to B-cell activation. A similar process, leading to T cell activation occurs after uptake of the self-antigen and presentation on a class II MHC molecule, such as HLA-DR to a CD4+ T lymphocyte, which subsequently provides “Help” to B lymphocytes. It should be noted that autoreactive clones must avoid deletion before activation events can lead to florid autoimmunity. [BCR: B cell receptor; FCGR2B: Fc fragment of IgG receptor, low affinity 2B; BLK: B lymphoid tyrosine kinase; BANK1: B-cell scaffold protein with ankyrin repeats 1; TNFRSF4: tumor necrosis factor receptor superfamily, member 4; TNFSF4: tumor necrosis factor superfamily, member 4; PTPN22: protein tyrosine phosphatase, non-receptor type 22; TCR: T cell receptor; PDCD1: programmed cell death 1; CD274: programmed cell death 1 ligand 1 precursor; PDCD1LG2: programmed cell death 1 ligand 2 precursor].
